Organism: Clostridium difficile 630
Source: CollecTF

Activated targets (5):
- CD630_11160: site GAGAAAAGGTTTCCAA at NC_009089.1:1313004-1313019, ChIP-chip, DNA-array expression analysis, PSSM site search, PMID 22989714
- CD630_14770: site AAGATAACGATTGCTT at NC_009089.1:1714225-1714240, ChIP-chip, DNA-array expression analysis, EMSA, Motif-discovery, PSSM site search, PMID 22989714
- CD630_17680: site GAGAAAAGGTTTTGTT at NC_009089.1:2045778-2045793, ChIP-chip, DNA-array expression analysis, EMSA, Motif-discovery, PSSM site search, qRT-PCR [RNA], PMID 22989714
- CD630_23470: site CAGAAAAGGTTTGCAA at NC_009089.1:2716801-2716816, ChIP-chip, DNA-array expression analysis, PSSM site search, PMID 22989714
- CD630_32440: site GAGAAAATGTTTACAA at NC_009089.1:3795982-3795997, ChIP-chip, DNA-array expression analysis, EMSA, Motif-discovery, PSSM site search, PMID 22989714

Repressed targets (32):
Operon CD630_02980 to CD630_03020
  - CD630_02980: site AGTAAAACGGTTTCCT at NC_009089.1:359055-359070, ChIP-chip, DNA-array expression analysis, PSSM site search, qRT-PCR [RNA], PMID 22989714
  - CD630_02990
  - CD630_03000
  - CD630_03010
  - CD630_03020
- CD630_02791: site AAGAAAACGTTATTAC at NC_009089.1:340706-340721, ChIP-chip, DNA-array expression analysis, Motif-discovery, PSSM site search, PMID 22989714
Operon CD630_03950 to CD630_04010
  - CD630_03950: site AGGAAAACGTTATGCT at NC_009089.1:467022-467037, ChIP-chip, DNA-array expression analysis, EMSA, Motif-discovery, PSSM site search, qRT-PCR [RNA], PMID 22989714
  - CD630_03940
  - CD630_03960
  - CD630_03970
  - CD630_03980
  - CD630_03990
  - CD630_04000
  - CD630_04010
Operon CD630_07790 to CD630_07800
  - CD630_07790: site GAGAAAAAGACATCAT at NC_009089.1:949316-949331, ChIP-chip, DNA-array expression analysis, PSSM site search, PMID 22989714
  - CD630_07800
Operon CD630_08330 to CD630_08340
  - CD630_08330: site AGGAAATGGTATTTGT at NC_009089.1:1009605-1009620, ChIP-chip, DNA-array expression analysis, EMSA, Motif-discovery, PSSM site search, qRT-PCR [RNA], PMID 22989714
  - CD630_08340
- CD630_08540: site AAGAAAACCTTATCTA at NC_009089.1:1029516-1029531, ChIP-chip, DNA-array expression analysis, PSSM site search, qRT-PCR [RNA], PMID 22989714
- CD630_12140: site TGTAAAAAGTTTAGTT at NC_009089.1:1412556-1412571, ChIP-chip, DNA-array expression analysis, EMSA, PSSM site search, qRT-PCR [RNA], PMID 22989714
- CD630_13210: site AGGAAATAGTTAACTT at NC_009089.1:1531870-1531885, ChIP-chip, DNA-array expression analysis, PSSM site search, PMID 22989714
- CD630_13850: site AAGAAAGCGTTTTGAA at NC_009089.1:1603652-1603667, ChIP-chip, DNA-array expression analysis, PSSM site search, PMID 22989714
- CD630_15360: site AAGAAAACGATTTTGT at NC_009089.1:1781920-1781935, ChIP-chip, DNA-array expression analysis, EMSA, Motif-discovery, PSSM site search, PMID 22989714
- CD630_15990: site TTGAAAACGTTTAGTG at NC_009089.1:1854851-1854866, ChIP-chip, DNA-array expression analysis, PSSM site search, PMID 22989714
- CD630_16580: site AGGAAATAGATAAGTT at NC_009089.1:1925176-1925191, ChIP-chip, DNA-array expression analysis, PSSM site search, PMID 22989714
- CD630_19350: site AAATAAAGGTTTTCTT at NC_009089.1:2233587-2233602, ChIP-chip, DNA-array expression analysis, EMSA, PSSM site search, PMID 22989714
- CD630_21730: site GAGAAAAAATTATAAA at NC_009089.1:2515101-2515116, ChIP-chip, DNA-array expression analysis, PSSM site search, PMID 22989714
- CD630_23270: site GGGAAAACATTTTCTT at NC_009089.1:2689649-2689664, ChIP-chip, DNA-array expression analysis, EMSA, Motif-discovery, PSSM site search, qRT-PCR [RNA], PMID 22989714
- CD630_23440: site AAGATAAAATTTTTTT at NC_009089.1:2713817-2713832, ChIP-chip, DNA-array expression analysis, PSSM site search, PMID 22989714
- CD630_26930: site AAGAAAAAAATAGGTT at NC_009089.1:3113090-3113105, ChIP-chip, DNA-array expression analysis, PSSM site search, PMID 22989714
- CD630_31750: site AGGAGAACATTATCAA at NC_009089.1:3711112-3711127, ChIP-chip, DNA-array expression analysis, PSSM site search, PMID 22989714
- CD630_32180: site GAGTTAACGTTTTCAA at NC_009089.1:3766328-3766343, ChIP-chip, DNA-array expression analysis, EMSA, Motif-discovery, PSSM site search, PMID 22989714

Targets with no stated sign (33):
- CD630_02010: site GAGAAAATGTTTACAG at NC_009089.1:260615-260630, ChIP-chip, DNA-array expression analysis, Motif-discovery, PSSM site search, PMID 22989714
Operon CD630_04670 to CD630_04690
  - CD630_04670: site TCAAAAAGATTTTCAT at NC_009089.1:556274-556289, ChIP-chip, DNA-array expression analysis, PSSM site search, PMID 22989714
  - CD630_04680
  - CD630_04690
- CD630_04940: site AAGAAAACGTTAAGCA at NC_009089.1:583420-583435, ChIP-chip, DNA-array expression analysis, PSSM site search, PMID 22989714
Operon CD630_05300 to CD630_05280
  - CD630_05300: site AGGAAAACGTATTATA at NC_009089.1:635641-635656, ChIP-chip, DNA-array expression analysis, PSSM site search, PMID 22989714
  - CD630_05290
  - CD630_05280
- CD630_05760: site GAGAAAAGGATTTCTA at NC_009089.1:688003-688018, ChIP-chip, DNA-array expression analysis, EMSA, Motif-discovery, PSSM site search, PMID 22989714
- CD630_05800: site AGAAAAACGTTAACTT at NC_009089.1:693075-693090, ChIP-chip, DNA-array expression analysis, PSSM site search, PMID 22989714
- CD630_06790: site ATGATAACATTTTCTT at NC_009089.1:821478-821493, ChIP-chip, DNA-array expression analysis, PSSM site search, PMID 22989714
Operon CD630_07410 to CD630_07420
  - CD630_07410: site GGGAAAACGATACCAA at NC_009089.1:905428-905443, ChIP-chip, DNA-array expression analysis, PSSM site search, PMID 22989714
  - CD630_07420
- CD630_11370: site GAAAAAATGTTTTTTT at NC_009089.1:1336420-1336435, ChIP-chip, DNA-array expression analysis, PSSM site search, PMID 22989714
- CD630_13360: site TAGAAAACGTTTTAAA at NC_009089.1:1550455-1550470, ChIP-chip, DNA-array expression analysis, PSSM site search, PMID 22989714
- CD630_15860: site TAGAAAAGGTTATCAT at NC_009089.1:1838921-1838936, ChIP-chip, DNA-array expression analysis, PSSM site search, PMID 22989714
- CD630_18930: site TATAAAACGTTTTCTT at NC_009089.1:2198623-2198638, ChIP-chip, DNA-array expression analysis, Motif-discovery, PSSM site search, PMID 22989714
- CD630_21110: site TAGAAAATGTTTGCAG at NC_009089.1:2440343-2440358, ChIP-chip, DNA-array expression analysis, PSSM site search, PMID 22989714
- CD630_22410: site AAGAAAAAGTTTTCAT at NC_009089.1:2593114-2593129, ChIP-chip, DNA-array expression analysis, EMSA, Motif-discovery, PSSM site search, PMID 22989714
- CD630_22800: site AAGAAATCGTTTCTTT at NC_009089.1:2646467-2646482, ChIP-chip, DNA-array expression analysis, Motif-discovery, PSSM site search, PMID 22989714
- CD630_24290: site GAGAAAAGGTATGCAA at NC_009089.1:2804904-2804919, ChIP-chip, DNA-array expression analysis, PSSM site search, PMID 22989714
- CD630_24810: site TTGAAAAAGATTACTA at NC_009089.1:2863605-2863620, ChIP-chip, DNA-array expression analysis, PSSM site search, PMID 22989714
- CD630_26000: site TGGAAATAGTTTTCTT at NC_009089.1:3009209-3009224, ChIP-chip, DNA-array expression analysis, EMSA, Motif-discovery, PSSM site search, PMID 22989714
- CD630_26250: site AGGATAACGTTATCAT at NC_009089.1:3031941-3031956, ChIP-chip, DNA-array expression analysis, Motif-discovery, PSSM site search, PMID 22989714
- CD630_26260: site GAGAAAAAATATACAA at NC_009089.1:3034723-3034738, ChIP-chip, DNA-array expression analysis, PSSM site search, PMID 22989714
- CD630_26780: site ATGTAAACGTTATCTT at NC_009089.1:3094028-3094043, ChIP-chip, DNA-array expression analysis, PSSM site search, PMID 22989714
- CD630_27020: site GGGAAAACGTTAACAA at NC_009089.1:3124425-3124440, ChIP-chip, DNA-array expression analysis, Motif-discovery, PSSM site search, PMID 22989714
- CD630_28790: site TAGATAAGGTTTTCTT at NC_009089.1:3368187-3368202, ChIP-chip, DNA-array expression analysis, PSSM site search, PMID 22989714
- CD630_28840: site ATGAAAAAGTTTTCTT at NC_009089.1:3373182-3373197, ChIP-chip, DNA-array expression analysis, PSSM site search, PMID 22989714
- CD630_31840: site TAGATTTGGTTTAAAT at NC_009089.1:3726185-3726200, ChIP-chip, DNA-array expression analysis, PSSM site search, PMID 22989714
- CD630_34060: site CTGATAACGTTTTCTA at NC_009089.1:3984772-3984787, ChIP-chip, DNA-array expression analysis, PSSM site search, PMID 22989714
- CD630_36490: site AAGAAAAGGCTTTCTA at NC_009089.1:4258320-4258335, ChIP-chip, DNA-array expression analysis, PSSM site search, PMID 22989714
- CD630_36640: site AAGAAAACATTTTCAT at NC_009089.1:4275737-4275752, ChIP-chip, DNA-array expression analysis, EMSA, Motif-discovery, PSSM site search, PMID 22989714

Regulon: CcpA regulon
Regulator gene: Q18AR8
